UHMK1 (U2AF homology motif (UHM) kinase 1)
Signalling relations curated in SPIKE. Organism: Homo sapiens.

Interacts with: MTTP [PMID 17474147]; ABL1 [PMID 17474147]